Curated chemical-gene interactions, Comparative Toxicogenomics Database
Organism: Danio rerio

Effects on cell and tissue processes:
- the compound results in increased embryo development, in Embryo, Nonmammalian, Yolk Sac (PMID 25727789)
- the compound results in increased swim bladder maturation, in Embryo, Nonmammalian (PMID 25727789)

Compound: Congo Red (MeSH D003224)
